Reaction: H+ + NADPH + O2 + Arachidonate <-> H2O + NADP+ + 20-HETE (SABIO-RK)

Starmerella bombicola: long-chain fatty acid omega-monooxygenase (EC 1.14.14.80), cyp52M1 (B8QHP1). Source: Expression and characterization of CYP52 genes involved in the biosynthesis of sophorolipid and alkane metabolism from Starmerella bombicola (PMID 24242247).
  NADPH + O2 + H+ + Arachidonate => H2O + 20-HETE + NADP+